PEX16 (peroxisomal biogenesis factor 16)
Signalling relations curated in SPIKE. Organism: Homo sapiens.

Interacts with: PEX19 (IP) [PMID 12096124, 16189514]; PEX3 (Y2H) [PMID 17145710]